RPS4X: pathway-derived functional interactions
Reactome functional interaction network. Organism: Homo sapiens.

RPS4X acts on [catalysis, same complex, shared input] EEF1A1, EIF2S1, EIF2S2, EIF2S3.
RPS4X acts on and is acted on by [catalysis, same complex, shared input] FAU, RPL10, RPL10A, RPL11, RPL12, RPL13, RPL13A, RPL14, RPL15, RPL17, RPL18, RPL18A, RPL19, RPL21, RPL22, RPL23, RPL23A, RPL24, RPL26, RPL27, RPL27A, RPL28, RPL29, RPL3, RPL30, RPL31, RPL32, RPL34, RPL35, RPL35A, RPL36, RPL36A, RPL37, RPL37A, RPL38, RPL39, RPL4, RPL41, RPL5, RPL6, RPL7, RPL7A, RPL8, RPL9, RPLP0, RPLP1, RPLP2, RPS10, RPS11, RPS12, RPS13, RPS14, RPS15, RPS15A, RPS16, RPS17, RPS18, RPS19, RPS2, RPS20, RPS21, RPS23, RPS24, RPS25, RPS26, RPS27, RPS27A, RPS28, RPS29, RPS3, RPS3A, RPS5, RPS6, RPS7, RPS8, RPS9, RPSA, UBA52.
RPS4X acts on and is acted on by [catalysis, shared input] RPS4Y1.
RPS4X is acted on by [activation, same complex, shared input] CSNK1D, CSNK1E.
RPS4X is acted on by [activation, shared input] EIF5.
RPS4X is acted on by [activation] BUD23, DNAJC3, GRSF1.
RPS4X is acted on by [catalysis, same complex, shared input] NOB1, SECISBP2.
RPS4X is acted on by [catalysis] SEC11A, SEC11C, SPCS1, SPCS2, SPCS3.
RPS4X is functionally linked, without direction, to [same complex, shared input] CASC3, DDOST, EEFSEC, EIF1AX, EIF3A, EIF3B, EIF3C, EIF3D, EIF3E, EIF3F, EIF3G, EIF3H, EIF3I, EIF3J, EIF3K, EIF3L, EIF3M, EIF4A1, EIF4A2, EIF4A3, EIF4B, EIF4E, EIF4G1, EIF4H, EIF5B, ETF1, GSPT1, GSPT2, IMPACT, MAGOH, MAGOHB, NCBP1, NCBP2, PABPC1, PPP2CA, PPP2R1A, PPP2R2A, RBM8A, RNPS1, RPN1, RPN2, SEC61B, SEC61G, SMG1, SMG5, SMG6, SMG7, SMG8, SMG9, SRP14, SRP19, SRP54, SRP68, SRP72, SRP9, SRPRA, SRPRB, SSR1, SSR2, SSR3, SSR4, TRAM1, UPF1, UPF2, UPF3A, UPF3B.
RPS4X is functionally linked, without direction, to [same complex] BYSL, EIF2AK4, GCN1, LTV1, PNO1, RIOK1, RIOK2, RPP14, RPP21, RPP25, RPP30, RPP38, RPP40, TSR1.
RPS4X is functionally linked, without direction, to [shared input] DCP1A, EEF2, PNRC2, RIOK3.